Automatic matches of the figure's words to Homo sapiens gene names (unchecked): ATM, PTEN, TSC2, MTOR, RICTOR, ATG13, ATG14, TFE3, TFEB, NRBF2, ATG101

Caption: The mTOR signaling pathway is involved in liver IR injury and plays crucial roles in autophagy. Growth factors such as insulin activates mTORC1 through the PI3K/Akt/mTORC1 pathway. However, the activation of the AMPK signaling pathway will lead to the inhibition of mTORC1 through activating TSC complex. Hypoxia/ischemia, oxidative stress, and DNA damage are mechanisms commonly involved in liver IR injury. The decrease of ATP induced by hypoxia/ischemia activates AMPK, which inhibits mTORC1 through activating TSC or suppressing mTOR directly. Additionally, hypoxia/ischemia also activates REDD1, which promotes the TSC-mediated suppression of mTOR. Oxidative stress induces the activation of ATM, which inhibits mTORC1 through activating TSC directly or through phosphorylating HIF1α, resulting in induction of REDD1, causing the activation of TSC. Besides, oxidative stress promotes the activation of AP-1, which transcriptionally upregulates the expression of REDD1. Finally, DNA damage inhibits mTOR through inducing PTEN, AMPKβ1, and TSC, which are targeted by p53. mTOR signaling plays a crucial and complex role in autophagy. In the initial phase of autophagy, mTORC1 inhibits ULK1 complex (ULK1/Atg13/ATG101/FIP200) via directly phosphorylating ULK1 and ATG13. Besides, mTORC1 can also inhibit ULK complex through phosphorylating and suppressing AMBRA, which enhances the activity and stability of ULK1. Additionally, mTORC1 represses the initial of autophagy also through inhibiting VPS34 complex (VPS34/VPS15/Beclin1/ATG14/NRBF2) by directly phosphorylating ATG14 and NRBF2. In the elongation/closure phase, mTORC1 suppresses autophagic and lysosomal biogenesis through phosphorylating TFEB and TFE3 to modulate their nuclear-cytoplasmic shuttling. Moreover, mTORC1 can also augment autophagy through phosphorylating DAP1, which acts as a buffering mechanism that counterbalances the autophagic flux and prevents its overactivation. Additionally, mTORC2 also participated in the induction of autophagy through an unclear mechanism.
Paper: Protective Role of mTOR in Liver Ischemia/Reperfusion Injury: Involvement of Inflammation and Autophagy. Tao Zhang, et al. Oxid Med Cell Longev. 2019;2019:7861290. PMC6885218, F1
Pathway figure: MTOR signaling pathway is involved in liver IR injury and plays crucial roles in autophagy
